Protein: ID3 (inhibitor of DNA binding 3)
Organism: Homo sapiens
Source: PhosphoSitePlus regulatory sites
Protein type: DNA-binding; Transcription, coactivator/corepressor
UniProt: Q02535

Modified sites with a known effect (5):
- S5 phosphorylation: ___MKALsPVRGCYE | function: protein stabilization | process: cell cycle regulation; transcription, altered | note: Cdk-dependent phosphorylation inactivates the G1-to-S cell cycle regulatory function of Id3 protein.; regulates vascular EC survival and growth of microvascular lesions | PMID 25090023; 9372912
- Y11 phosphorylation: LSPVRGCyEAVCCLS | function: protein stabilization | note: regulates vascular EC survival and growth of microvascular lesions | PMID 25090023
- S18 phosphorylation: YEAVCCLsERSLAIA | function: protein stabilization | note: regulates vascular EC survival and growth of microvascular lesions | PMID 25090023
- Y48 phosphorylation: LDDMNHCySRLRELV | domain HLH | function: protein stabilization | note: regulates vascular EC survival and growth of microvascular lesions | PMID 25090023
- S65 phosphorylation: VPRGTQLsQVEILQR | domain HLH | function: molecular association, regulation | process: DNA repair, induced | protein binding: MDC1 (induced) | PMID 29026069
